L-arginine degradation via ADI pathway in Streptococcus pyogenes

Class: Amino-acid degradation

Sub-pathway: carbamoyl phosphate from L-arginine
Step 1 of 2: Arginine deiminase, gene arcA, UniProt P0C0B3, EC 3.5.3.6
  L-arginine + H2O = L-citrulline + NH4(+) [RHEA:19597]
  Location: Cytoplasm
  Function: Antitumor protein. Has a powerful and dose-dependent inhibitory effect on antigen, superantigen, or mitogen-stimulated human peripheral blood mononuclear cell (PBMC) proliferation. It may inhibit cell proliferation by arresting cell cycle and inducing apoptosis (By similarity).
Step 2 of 2: Ornithine carbamoyltransferase, catabolic, gene arcB, UniProt P0C0C9, EC 2.1.3.3
  carbamoyl phosphate + L-ornithine = L-citrulline + phosphate + H(+) [RHEA:19513]
  Location: Cytoplasm
